Subunit: FLT1
Organism: Homo sapiens

Complexes listed under this subunit:
- FLT1 x2, PGF x2 [PDB; PDB:1rv6]
- FLT1 x2, VEGFB x2 [PDB; PDB:2xac]
- FLT1 x4 [PDB; PDB:4cl7, PDB:5abd]